Organism: Aspergillus ustus 3.3904
Core enzymes: NR-PKS, HR-PKS

Genes, in cluster order
- stmB (HK57_00629; KIA76012.1): polyketide synthase StmB
- AUSM44_014 (HK57_00630; KIA76013.1): ABC transporter AUSM44_014
- stmC (HK57_00631; KIA76014.1): glycosyltransferase StmC
- AUSM44_016 (HK57_00632; KIA76015.1): hypothetical protein AUSM44_016
- AUSM44_017 (HK57_00633; KIA76016.1): hypothetical protein AUSM44_017
- stmA (HK57_00634; KIA76017.1): polyketide synthase StmA

References: PMID 38545685, doi:10.1021/jacs.3c12895

The cluster makes stromemycin (FunBGCs FBGC00707).